Compound: 4-Hydroxy-3,5-dichlorobiphenyl
KEGG compound C14371
Also called: 3,5-Dichloro-4-hydroxybiphenyl

Properties:
Formula: C12H8Cl2O
Exact mass: 237.9952
Mol weight: 239.09

Cross-references:
CAS: 1137-59-3
PubChem: 17395371
ChEBI: 34419
J-GLOBAL: J146.423J
